MNXR206951: reaction in the MetaNetX namespace

Reaction: Tacrolimus [side 1] = Tacrolimus [side 2]
Mass and charge balanced. Transport between compartments.

The same reaction in each source database:
- VMH TACRDtsc: Tacrolimus [extracellular] => Tacrolimus [cytosol]
- VMH TACRitr: Tacrolimus [cytosol] => Tacrolimus [endoplasmic reticulum]
